Phosphodiesterase Inhibitors
Mus musculus, Comparative Toxicogenomics Database, MeSH D010726

Phosphodiesterase Inhibitors results in decreased expression of mRNA:
- Il12a, Il12b (PMID 14664469)

Interactions in context:
- Phosphodiesterase Inhibitors results in decreased expression of [IL12A protein binds to IL12B protein] (PMID 14664469)
